Daphnia pulex insulin and TOR signalling pathways, adapted from Drosophila melanogaster []
Unusual duplication of the insulin-like receptor in the crustacean Daphnia pulex. Philippe Boucher, et al. BMC Evol Biol. 2010;10:305-305. PMC2978223, F1

Daphnia pulex insulin and TOR signalling pathways, adapted from Drosophila melanogaster []. The D. pulex insulin/insulin-like growth factors signalling (IIS) comprises a group of insulin-like peptides (ILPs), four insulin receptors (InR1, InR2, InR3 and InR4) genes, an insulin receptor substrate (IRS), the type phosphatidylinositol-3-kinase (PI3K p85/p60 and PI3K p110), the lipid phosphatase PTEN, the protein kinase PKB/AKT, the phosphoinositide-dependent protein kinase 1 (PDK-1) and the transcriptional factor FOXO. The TOR- pathway includes a TSC complex (TSC1 and TSC2), a small GTPase RHEB, the target of rapamycin (TOR), two S6 kinase (S6K1 and S6K2), the 4E-binding protein (4EBP) and the Pol I transcription factor TIF-1A. The AMPK-pathway involves the activation of AMP-dependent kinase (AMPK) by the LKB1 protein kinase.

Candidate Homo sapiens genes, from OCR of the figure and alias matching: TSC1, TSC2, PTEN
